A compound

[Properties]
- Formula: C15H14ClN3O4S
- Exact mass: 367.0394
- Mol weight: 367.81

Name of this compound: Cefaclor
KEGG compound C06877

[Comment]
- Same as: D00256

[Cross-references]
- CAS: 53994-73-3
- PubChem: 9094
- PDB-CCD: 8XI[PDBj]
- NIKKAJI: J3.196H
